RIOK2 (Homo sapiens): relations recorded in PhosphoSitePlus

RIOK2 has its phosphorylation controlled by PLK1 [PMID 17081983, 18669648, 18691976, 19369195, 19651622, 19690332 and 29 more]; RPS6KA1 [PMID 19369195, 21659604, 23749302, 34125833]; RPS6KA3 [PMID 19369195, 21659604, 23749302, 34125833].